Pathway: N-acetylneuraminate degradation
Organism: Staphylococcus haemolyticus (strain JCSC1435)

Class: Amino-sugar metabolism

Sub-pathway: D-fructose 6-phosphate from N-acetylneuraminate
Step 1 of 5: N-acetylneuraminate lyase, gene nanA (SH0282), UniProt Q4L9T4, EC 4.1.3.3
  aceneuramate = aldehydo-N-acetyl-D-mannosamine + pyruvate [RHEA:23296]
  Location: Cytoplasm
  Function: Catalyzes the reversible aldol cleavage of N-acetylneuraminic acid (sialic acid; Neu5Ac) to form pyruvate and N-acetylmannosamine (ManNAc) via a Schiff base intermediate.
  Evidence for the pathway: by sequence model
Step 3 of 5: N-acetylmannosamine-6-phosphate 2-epimerase, gene nanE (SH0279), UniProt Q4L9T7, EC 5.1.3.9
  an N-acyl-D-mannosamine 6-phosphate => an N-acyl-D-glucosamine 6-phosphate [RHEA:23932]
  aldehydo-N-acetyl-D-mannosamine 6-phosphate => N-acetyl-D-glucosamine 6-phosphate [RHEA:25257]
  Evidence for the pathway: by sequence model
Step 5 of 5: Glucosamine-6-phosphate deaminase, gene nagB (SH0278), UniProt Q4L9T8, EC 3.5.99.6
  alpha-D-glucosamine 6-phosphate + H2O = beta-D-fructose 6-phosphate + NH4(+) [RHEA:12172]
  Function: Catalyzes the reversible isomerization-deamination of glucosamine 6-phosphate (GlcN6P) to form fructose 6-phosphate (Fru6P) and ammonium ion.
  Evidence for the pathway: by sequence model
